MNXR195015: apyrase

Reaction: 2-Methylthio-AMP + 4 H(+) + 2 phosphate = 2-Methylthio-ATP + 2 H2O
Mass and charge balanced.
EC numbers: 3.6.1.5 (apyrase)

The same reaction in each source database:
- SABIO-RK 15594: 2 H2O + 2-Methylthio-ATP = 2 Phosphate + 2-Methylthio-AMP
